A compound

[Properties]
- Formula: C7H10N4O2
- Exact mass: 182.0804
- Mol weight: 182.18

The compound described above: Lathyrine
KEGG compound C08290
Also called: L-Lathyrine

[Cross-references]
- CAS: 13089-99-1
- PubChem: 10488
- ChEBI: 6259
- KNApSAcK: C00001376
- J-GLOBAL: J15.395H
